Pathway figure: The SWITCH strategy for cell factory construction and optimization
Paper: SWITCH: a dynamic CRISPR tool for genome engineering and metabolic pathway control for cell factory construction in Saccharomyces cerevisiae. Katherina García Vanegas, et al. Microb Cell Fact. 2017;16:25. PMC5299646, Fig. 1

Caption: The SWITCH strategy for cell factory construction and optimization. Step 1 The genomic engineering state is created by integrating casX. Note that a direct repeat flanks the KlURA3 marker allowing it to be recycled via direct repeat (DR) recombination. Step 2 In one transformation event several genes of interest (GOI) are simultaneously and marker-less integrated by the unified support of assembler and CasX. Step 3 The genomic engineering state is switched into the regulatory state, when CasX is directed to cleave its own gene sequence. The rescue DNA fragment contains either a codon optimized dcasX or a dcasX fused with a regulatory domain (dcasX ± RD) flanked by regions that are homologous to the integrated casX cassette. Alternatively, step 3* if the strain is finalized in step 2, the locus containing casX can be restored to wild type by the assistance of CasX and a rescue fragment containing the locus sequence. Step 4 In the regulatory state the regulator protein (dCasX or dCasX-RD) can be used to target both endogenous and heterologous GOI. Finally, after both step 3* and 4 the newly created cell factory can be characterized as part of a metabolic engineering cycle
